MNXR191678: alpha-1,2-colitosyltransferase

Reaction: GDP + alpha-L-Col-(1->2)-beta-D-Gal-(1->3)-beta-D-GlcNAc-(1->3)-alpha-D-Gal-(1->3)-GalNAc-PP-Und + H(+) = beta-D-Gal-(1->3)-beta-D-GlcNAc-(1->3)-alpha-D-Gal-(1->3)-GalNAc-PP-Und + GDP-beta-L-colitose
Mass and charge balanced.
Compounds:
- GDP (MNXM1103285; chebi:58189), C10H12N5O11P2, charge -3, SMILES NC1=NC2=C(N=CN2[C@@H]2O[C@H](COP(=O)([O-])OP(=O)([O-])[O-])[C@@H](O)[C@H]2O)C(=O)N1
- alpha-L-Col-(1->2)-beta-D-Gal-(1->3)-beta-D-GlcNAc-(1->3)-alpha-D-Gal-(1->3)-GalNAc-PP-Und (MNXM1132563; metacycM:CPD-23829), C89H146N2O30P2, charge -2, SMILES CC(=O)N[C@H]1[C@@H](OP(=O)([O-])OP(=O)([O-])OC/C=C(/C)CC/C=C(/C)CC/C=C(/C)CC/C=C(/C)CC/C=C(/C)CC/C=C(/C)CC/C=C(/C)CC/C=C(/C)CC/C=C(\C)CC/C=C(\C)CCC=C(C)C)O[C@H](CO)[C@H](O)[C@@H]1O[C@H]1O[C@H](CO)[C@H](O)[C@H](O[C@@H]2O[C@H](CO)[C@@H](O)[C@H](O[C@@H]3O[C@H](CO)[C@H](O)[C@H](O)[C@H]3O[C@@H]3O[C@@H](C)[C@@H](O)C[C@@H]3O)[C@H]2NC(C)=O)[C@H]1O
- H(+) (MNXM1; mnx:PROTON), H, charge 1, SMILES [H+]
- beta-D-Gal-(1->3)-beta-D-GlcNAc-(1->3)-alpha-D-Gal-(1->3)-GalNAc-PP-Und (MNXM1106956; metacycM:CPD-18919), C83H136N2O27P2, charge -2, SMILES CC(=O)N[C@H]1[C@@H](OP(=O)([O-])OP(=O)([O-])OC/C=C(/C)CC/C=C(/C)CC/C=C(/C)CC/C=C(/C)CC/C=C(/C)CC/C=C(/C)CC/C=C(/C)CC/C=C(/C)CC/C=C(\C)CC/C=C(\C)CCC=C(C)C)O[C@H](CO)[C@H](O)[C@@H]1O[C@H]1O[C@H](CO)[C@H](O)[C@H](O[C@@H]2O[C@H](CO)[C@@H](O)[C@H](O[C@@H]3O[C@H](CO)[C@H](O)[C@H](O)[C@H]3O)[C@H]2NC(C)=O)[C@H]1O
- GDP-beta-L-colitose (MNXM18026; chebi:73932), C16H23N5O14P2, charge -2, SMILES C[C@@H]1O[C@H](OP(=O)([O-])OP(=O)([O-])OC[C@H]2O[C@@H](N3C=NC4=C3N=C(N)NC4=O)[C@H](O)[C@@H]2O)[C@@H](O)C[C@@H]1O
EC numbers: 2.4.1.341 (alpha-1,2-colitosyltransferase)

The same reaction in each source database:
- MetaCyc RXN-17515: GDP-beta-colitose + beta-D-Gal-(1->3)-beta-D-GlcNAc-(1->3)-alpha-D-Gal-(1->3)-GalNAc-PP-Und => alpha-L-Col-(1->2)-beta-D-Gal-(1->3)-beta-D-GlcNAc-(1->3)-alpha-D-Gal-(1->3)-GalNAc-PP-Und + GDP + H+
